Reaction: CYP51 + Oteseconazole <-> Enzyme-inhibitor complex (SABIO-RK)

Candida albicans: sterol 14alpha-demethylase (EC 1.14.14.154), ERG11 (P10613). Source: Structural analyses of Candida albicans sterol 14α-demethylase complexed with azole drugs address the molecular basis of azole-mediated inhibition of fungal sterol biosynthesis (PMID 28258218).
  - Oteseconazole + CYP51 => Enzyme-inhibitor complex